Organism: Pseudomonas aeruginosa PAO1
Location: Cytoplasmic Membrane

Protein: conserved hypothetical protein (PA4962); also called ybcI